Participants:
- 15-oxo-(5S,6R)-dihydroxy-(7E,9E,11Z)-eicosatrienoate [13,14-dihydro-15-oxolipoxin A4(1−)]: CHEBI:78325; formula C20H31O5, charge -1; SMILES CCCCCC(=O)CC/C=C\C=C\C=C\[C@@H](O)[C@@H](O)CCCC(=O)[O-]
- NADH [NADH(2−)]: CHEBI:57945; formula C21H27N7O14P2, charge -2; SMILES NC(=O)C1=CN([C@@H]2O[C@H](COP(=O)([O-])OP(=O)([O-])OC[C@H]3O[C@@H](n4cnc5c(N)ncnc54)[C@H](O)[C@@H]3O)[C@@H](O)[C@H]2O)C=CC1
- H(+) [hydron]: CHEBI:15378; formula H, charge 1; SMILES [H+]
- (5S,6R,15S)-trihydroxy-(7E,9E,11Z)-eicosatrienoate [13,14-dihydrolipoxin A4(1−)]: CHEBI:78329; formula C20H33O5, charge -1; SMILES CCCCC[C@H](O)CC/C=C\C=C\C=C\[C@@H](O)[C@@H](O)CCCC(=O)[O-]
- NAD(+) [NAD(1−)]: CHEBI:57540; formula C21H26N7O14P2, charge -1; SMILES NC(=O)c1ccc[n+]([C@@H]2O[C@H](COP(=O)([O-])OP(=O)([O-])OC[C@H]3O[C@@H](n4cnc5c(N)ncnc54)[C@H](O)[C@@H]3O)[C@@H](O)[C@H]2O)c1
Reaction SMILES (left to right): CCCCCC(=O)CC/C=C\C=C\C=C\[C@@H](O)[C@@H](O)CCCC(=O)[O-].NC(=O)C1=CN([C@@H]2O[C@H](COP(=O)([O-])OP(=O)([O-])OC[C@H]3O[C@@H](N4C=NC5=C4N=CN=C5N)[C@H](O)[C@@H]3O)[C@@H](O)[C@H]2O)C=CC1.[H+]>>CCCCC[C@H](O)CC/C=C\C=C\C=C\[C@@H](O)[C@@H](O)CCCC(=O)[O-].NC(=O)C1=CC=C[N+]([C@@H]2O[C@H](COP(=O)([O-])OP(=O)([O-])OC[C@H]3O[C@@H](N4C=NC5=C4N=CN=C5N)[C@H](O)[C@@H]3O)[C@@H](O)[C@H]2O)=C1
Status: approved, chemically balanced.

Enzymes curated in Swiss-Prot (6 proteins, 6 organisms):
- Homo sapiens (Human): HPGD, 15-hydroxyprostaglandin dehydrogenase [NAD(+)] (P15428; physiological direction left-to-right; experimental; PMID:10837478)
- Bos taurus (Bovine): HPGD, 15-hydroxyprostaglandin dehydrogenase [NAD(+)] (Q3T0C2; physiological direction left-to-right; by similarity)
- Cavia porcellus (Guinea pig): HPGD, 15-hydroxyprostaglandin dehydrogenase [NAD(+)] (P70684; physiological direction left-to-right; by similarity)
- Macaca fascicularis (Crab-eating macaque) (Cynomolgus monkey): HPGD, 15-hydroxyprostaglandin dehydrogenase [NAD(+)] (Q8MJY8; physiological direction left-to-right; by similarity)
- Mus musculus (Mouse): Hpgd, 15-hydroxyprostaglandin dehydrogenase [NAD(+)] (Q8VCC1; physiological direction left-to-right; by similarity)
- Rattus norvegicus (Rat): Hpgd, 15-hydroxyprostaglandin dehydrogenase [NAD(+)] (O08699; physiological direction left-to-right; by similarity)

Literature: PMID:10837478

These participants make up RHEA:41596: 15-oxo-(5S,6R)-dihydroxy-(7E,9E,11Z)-eicosatrienoate + NADH + H(+) = (5S,6R,15S)-trihydroxy-(7E,9E,11Z)-eicosatrienoate + NAD(+)
